Pathway figure: HCV induces transforming growth factor B1 through activation of endoplasmic reticulum stress and the unfolded protein response
Paper: HCV induces transforming growth factor β1 through activation of endoplasmic reticulum stress and the unfolded protein response. Pattranuch Chusri, et al. Sci Rep. 2016;6:22487. PMC4772380, Figure 10
Automatic matches of the figure's words to Homo sapiens gene names (unchecked): ATF4, ATF6, ATF3

Caption: HCV induces ROS induction, which in turn activates the phosphorylation of JNK. The phosphorylated JNK subsequently induces ER stress. The activation of one arm of UPR pathway, IRE1, induces the phosphorylation of NFκB. The activated NFκB is translocated to nucleus and up-regulates TGF-β1 expression.
